EC 2.3.1.130: galactarate O-hydroxycinnamoyltransferase (BRENDA)
Reaction: Feruloyl-CoA + galactarate = CoA + O-feruloylgalactarate
Class: Transferases > Acyltransferases > Transferring groups other than aminoacyl groups
Synonyms: hydroxycinnamoyltransferase, galacturate

Strack, D.; Keller, H.; Weissenböck, G. Enzymatic synthesis of hydroxycinnamic acid esters of sugar acids and hydroaromatic acids by protein preparations from rye (Secale cereale) primary leaves (1987), J. Plant Physiol., 131, 61-73.
Organisms: Secale cereale
Protein: rye, var. Kustro
Substrates and products: caffeoyl-CoA + galactarate -> CoA + O-caffeoylgalactarate (poor substrate); feruloyl-CoA + galactarate -> CoA + O-feruloylgalactarate (best substrate, no substrates are 1-hydroxycinnamoyl glucose esters, gluconolactone, galactonate, glucuronate, ascorbate, malate, m-tartrate); p-coumaroyl-CoA + galactarate -> CoA + O-p-coumaroylgalactarate (condensation at 69% the rate of the reaction with feruloyl-CoA); sinapoyl-CoA + galactarate -> CoA + O-sinapoylgalactarate (condensation at 78% the rate of the reaction with feruloyl-CoA)
Activators (+): DTT (activation)
KM: 0.045 mM for feruloyl-CoA; 33 mM for galactarate
Specific activity: 0.0033 µmol/min/mg
Source tissue: leaf (primary)
pH optimum: 7.3 (25 mM potassium phosphate buffer)
pH range: 7.1-7.6 (about 80% of maximal activity at pH 7.1 and 7.6)
Temperature optimum: 30 °C (assay at)
Thermal stability: 80 °C (denaturation after 5 min)
Storage: -20°C, at least 6 months
Purification: partial